NsrR regulon
Burkholderia mallei ATCC 23344, RegPrecise 3

Biological process: Nitrosative stress response
Effector: Nitric oxide
Regulator family: Rrf2
Regulator locus tag: BMA0606, BMA1378
Regulog: NsrR - Burkholderia
Regulator type: Transcription factor
Regulation mode: repressor
Size: 4 genes in 4 operons
Method: comparative genomics reconstruction; positions are relative to the first gene's start codon

Regulated operons:
Operon nnrS
  Site: CATGCATCAAGAAAGCAAC at -39 (score 4.6)
  nnrS (BMA0630): NnrS protein involved in response to NO
Operon nnrS
  Site: GATACATAATAAATGCATC at -12 (score 5)
  nnrS (BMA0614): NnrS protein involved in response to NO
Operon norB
  Site: CATACATTCTTTGTACATG at -93 (score 4.6)
  norB (BMA0633): Nitric-oxide reductase (EC 1.7.99.7), quinol-dependent
Operon hmp
  Site: GATGTATCGTTTGCGAATG at -39 (score 4.4)
  hmp (BMA2417): Flavohemoprotein (Hemoglobin-like protein) (Flavohemoglobin) (Nitric oxide dioxygenase) (EC 1.14.12.17)
